superpathway of purine nucleotides de novo biosynthesis I

Organism: Arabidopsis thaliana
Source: AraCyc PMN 17

Steps:
[5-aminoimidazole ribonucleotide biosynthesis I]
1. 5-phospho-α-D-ribose 1-pyrophosphate + L-glutamine + H2O <=> 5-phospho-β-D-ribosylamine + pyrophosphate + L-glutamate (EC 2.4.2.14; PRPPAMIDOTRANS-RXN)
   enzyme: amidophosphoribosyltransferase, encoded by AT2G16570, AT4G38880
   enzyme: amidophosphoribosyltransferase, encoded by AT4G34740; located in plastid stroma; evidence: PMID 14977588, 7948903. Note: The gene encoding the PRPP amidotransferase (ATase) was identified and characterized in Arabiodpsis thaliana. This enzyme is encoded by a small gene family in Arabidopsis consisting of three genes [PMID 7948903]. The knock-out mutant (atd2) for one of them (At4g34740, AtpurF2) showed a characteristic mutant phenotype (growth retardation, leaf chlorosis, white leaves but green cotyledons, lacking palisade mesophyll layer, disorganized thylakoid structure) that could be rescued by the wild-type gene [PMID 14977588].
2. 5-phospho-β-D-ribosylamine + ATP + glycine => H+ + ADP + phosphate + N1-(5-phospho-β-D-ribosyl)glycinamide (EC 6.3.4.13; GLYRIBONUCSYN-RXN)
   enzyme: glycinamide ribonucleotide synthetase, encoded by AT1G09830; evidence: PMID 7920700. Note: The cDNA encoding the glycinamide ribonucleotide synthetase (GAR synthetase) that catalyzes the conversion of phosphoribosyl amine to phosphoribosyl glycineamide has been isolated from Arabidopsis thaliana. The molecular function of the enzyme was confirmed by recombinant expression in E. coli and functional complementation of a GAR synthetase mutant E. coli strain [PMID 7920700].
3. a 10-formyltetrahydrofolate + N1-(5-phospho-β-D-ribosyl)glycinamide <=> a tetrahydrofolate + N2-formyl-N1-(5-phospho-β-D-ribosyl)glycinamide + H+ (EC 2.1.2.2; GART-RXN)
   enzyme: phosphoribosylglycinamide formyltransferase, encoded by AT1G31220; evidence: PMID 7920700. Note: The cDNA encoding the glycinamide ribonucleotide transformylase (GAR transformylase) that catalyzes the conversion of phosphoribosyl glycineamide to phosphoribosyl N-formylglycineamide has been isolated from Arabidopsis thaliana. The molecular function of the enzyme was confirmed by recombinant expression in E. coli and functional complementation of a GAR transformylase mutant E. coli strain. The GAR transformylase has been confirmed to be N10-formyltetrahydrofolate-dependent, which appears to be the plant specific enzyme in contrast to the additional enzyme that can employ formate being found exclusively in bacteria [PMID 7920700].
4. ATP + N2-formyl-N1-(5-phospho-β-D-ribosyl)glycinamide + L-glutamine + H2O => H+ + L-glutamate + ADP + phosphate + 2-(formamido)-N1-(5-phospho-β-D-ribosyl)acetamidine (EC 6.3.5.3; FGAMSYN-RXN)
   enzyme: phosphoribosylformylglycinamidine synthase, encoded by AT1G74260
5. ATP + 2-(formamido)-N1-(5-phospho-β-D-ribosyl)acetamidine => H+ + ADP + phosphate + 5-amino-1-(5-phospho-β-D-ribosyl)imidazole (EC 6.3.3.1; AIRS-RXN)
   enzyme: phosphoribosylformylglycinamidine cyclo-ligase, encoded by AT3G55010; evidence: PMID 8108507, 7920700, 3036807, 4084560. Note: The cDNA encoding phosphoribosylformylglycinamidine cyclo-ligase (syn. AIR synthetase) was identified and isolated from Arabidopsis thaliana. The functional confirmation of the enzymatic activity was done by functional suppression of E. coli auxotrophs using expressed Arabidopsis leaf cDNAs [PMID 8108507] [PMID 7920700]. The enzyme was characterized to possess a monofunctional activity which corresponds to characterized bacterial enzymes [PMID 3036807] and distinguished the protein from other eukaryotic organism with multiple enzymatic activities [PMID 4084560].
[inosine-5'-phosphate biosynthesis II]
6. 5-amino-1-(5-phospho-β-D-ribosyl)imidazole + CO2 <=> 2 H+ + 5-amino-1-(5-phospho-D-ribosyl)imidazole-4-carboxylate (EC 4.1.1.21; AIRCARBOXY-RXN)
   enzyme: phosphoribosylaminoimidazole carboxylase, encoded by AT2G37690, AT2G05140
7. ATP + 5-amino-1-(5-phospho-D-ribosyl)imidazole-4-carboxylate + L-aspartate => H+ + ADP + phosphate + 5'-phosphoribosyl-4-(N-succinocarboxamide)-5-aminoimidazole (EC 6.3.2.6; SAICARSYN-RXN)
   enzyme: phosphoribosylaminoimidazolesuccinocarboxamide synthase, encoded by AT5G40290, AT5G40270
   enzyme: phosphoribosylaminoimidazolesuccinocarboxamide synthase, encoded by AT3G21110; evidence: PMID 8938402. Note: The cDNA encoding phosphoribosylaminoimidazole-succinocarboxamide synthase (syn. SAICAR synthetase) has been identified, isolated and partially characterized from Arabidopsis thaliana. The enzyme catalyzes, under ATP consumption, the aspartate addition at the α-amino group of 4-carboxyaminoimidazole ribonucleotide (CAIR) to form 5'-phosphoribosyl-4-(N-succinocarboxamide)-5-aminoimidazole (SAICAR) which was demonstrated by the complementation of a SAICAR synthetase deficient E. coli strain. The expression of the gene was strongest in flowers, followed by stem, root and leaves and almost absent in siliques and pollen. It could be demonstrated that the encoding gene (At3g21110, AtPURC, PUR7) expression correlates with actively dividing tissues such as meristems and is responsive to growth hormones [PMID 8938402].
8. 5'-phosphoribosyl-4-(N-succinocarboxamide)-5-aminoimidazole => fumarate + 5-amino-1-(5-phospho-D-ribosyl)imidazole-4-carboxamide (EC 4.3.2.2; AICARSYN-RXN)
   enzyme: adenylosuccinate lyase, encoded by AT1G36280, AT4G18440
9. a 10-formyltetrahydrofolate + 5-amino-1-(5-phospho-D-ribosyl)imidazole-4-carboxamide <=> a tetrahydrofolate + 5-formamido-1-(5-phospho-D-ribosyl)-imidazole-4-carboxamide (EC 2.1.2.3; AICARTRANSFORM-RXN)
   enzyme: phosphoribosylaminoimidazolecarboxamide formyltransferase, encoded by AT2G35040
10. 5-formamido-1-(5-phospho-D-ribosyl)-imidazole-4-carboxamide <=> IMP + H2O (EC 3.5.4.10; IMPCYCLOHYDROLASE-RXN)
   enzyme: IMP cyclohydrolase, encoded by AT2G35040
[guanosine ribonucleotides de novo biosynthesis]
11. IMP + H2O + NAD+ <=> XMP + NADH + H+ (EC 1.1.1.205; IMP-DEHYDROG-RXN)
   enzyme: IMP dehydrogenase, encoded by AT1G79470, AT1G16350
12. XMP + H2O + L-glutamine + ATP => 2 H+ + L-glutamate + GMP + pyrophosphate + AMP (EC 6.3.5.2; GMP-SYN-GLUT-RXN)
   enzyme: GMP synthase (glutamine-hydrolyzing), encoded by AT1G63660
13. ATP + GMP <=> ADP + GDP (EC 2.7.4.8; GUANYL-KIN-RXN)
   enzyme: guanylate kinase, encoded by AT3G06200, AT3G57550
   enzyme: guanylate kinase, encoded by AGK1 (AT2G41880); evidence: PMID 10632732. Note: The cDNA encoding a guanylate kinase (AGK) was isolated and partially characterized from Arabidopsis thaliana. The gene (At2g41880, AGK-1) was expressed in all tissues investigated but found to be especially high in roots and leaves. The molecular function of catalyzing the reversible Mg2+-dependent transfer of the terminal phosphoryl group from ATP to GMP, or dGMP was confirmed by recombinant expression of the gene in E. coli. In addition, the AGK-1 rescued a guanylate kinase deficient mutant of yeast [PMID 10632732].
14. ATP + GDP => ADP + GTP (EC 2.7.4.6; GDPKIN-RXN)
   enzyme: nucleoside-diphosphate kinase, encoded by AT5G63310; evidence: PMID 15465053, 15561724, 12506203, 15927941. Note: The cDNA encoding nucleoside diphosphate kinase 2 (AtNDK-2) was identified from Arabidopsis thaliana and recombinant expressed in E. coli. The molecular function of catalyzing the exchange transfer of a γ-phosphoryl group from a nucleoside triphosphate to a nucleoside diphosphate was confirmed with purified recombinant protein and the structure and mode of action demonstrated in the crystallized protein [PMID 15465053]. AtNDK-2 has been shown to be involved in the phytochrome mediated growth and developmental processes by interacting with the C-terminal domain of phytochrome A (PhyA) [PMID 15561724]. In addition AtNDK-2 takes part in cellular redox regulation by interacting with activated mitogen-activated protein kinases (MAPKs) conferring tolerance to environmental stresses such as reactive oxygen species (ROS) accumulation [PMID 12506203]. Furthermore, AtNDK-2 has been reported to be involved in auxin-regulated processes, particularly through the mediation of polar auxin transport [PMID 15927941].
[guanosine deoxyribonucleotides de novo biosynthesis I]
15. GDP + a reduced thioredoxin => dGDP + an oxidized thioredoxin + H2O (EC 1.17.4.1; GDPREDUCT-RXN)
   enzyme: ribonucleoside-diphosphate reductase, encoded by AT5G40942.1
   enzyme: GDP reductase, encoded by AT3G23580.1
16. ATP + dGDP => ADP + dGTP (EC 2.7.4.6; DGDPKIN-RXN)
   enzyme: dGDP kinase, encoded by AT4G09320.1
[adenosine ribonucleotides de novo biosynthesis]
17. L-aspartate + IMP + GTP => adenylosuccinate + phosphate + GDP + 2 H+ (EC 6.3.4.4; ADENYLOSUCCINATE-SYNTHASE-RXN)
   no enzyme is linked to this step in the database
18. adenylosuccinate => AMP + fumarate (EC 4.3.2.2; AMPSYN-RXN)
   enzyme: adenylosuccinate lyase, encoded by AT1G36280, AT4G18440
19. ATP + AMP <=> 2 ADP (EC 2.7.4.3; ADENYL-KIN-RXN)
   enzyme: adenylate kinase, encoded by AT3G47460, AT2G39270, AT3G01820, AT5G47840, AT5G62410, AT5G63400, AT5G35170, AT2G27170, AT5G50370, AT5G48600, AT3G54670
   enzyme: AMP kinase, encoded by AT5G60340; evidence: PMID 11696011, 14670601, 21749322, 16664952, 18252705, 7766884, 18162585, 23121860, 15618410. Note: Adenylate kinase (AK) is ubiquitous in the cells of all living organisms and plays a crucial role in adenine nucleotide metabolism, governing the equilibrium of adenylates in vivo. In plants the enzyme's activity has profound consequences for photosynthetic [PMID 11696011] and respiratory metabolism [PMID 14670601], as well as primary metabolism under low oxygen conditions (hypoxia and anoxia) [PMID 21749322]. Various isoforms of AK were found in different subcellular locations and with various functions in a wide range of plant species, such as Zea mays [PMID 16664952], Solanum tuberosum [PMID 18252705], and Oryza sativa [PMID 7766884]. The Arabidopsis thaliana genome contains 10 genes with an adenylate/cytidylate kinase signature, eight of which identified as putative adenylate kinases (AMK1 through AMK7 and AAK6). At least two members (AMK2 and AMK5) of this gene family are targeted to plastids, AMK3 and AMK4 are cytosolic, AMK7 is mitochondrial [PMID 18162585] and AAK6 is located in the nucleus [PMID 23121860]. The location of AMK1 is disputed. In one report a reduced adenylate kinase activity was observe in isolated chloroplasts from mutants with disruption of AMK1, leading to the conclusion that AMK1 is located in plastids [PMID 15618410]. However, later work using a stably transformed GFP-fusion with AMK1 revealed mitochondrial localization [PMID 18162585]. It is possible that this enzyme has dual targeting. Expression analysis found that AMK1 to AMK5 are much higher expressed than AMK6, and that AMK7 is expressed at the detection limit. Expression of AMK2 and AMK5 was positively correlated with the expression of genes involved in photosynthesis and major carbohydrate metabolism, and the expression of AMK3, AMK4, and AMK1 was negatively correlated with genes of photosynthesis and uncorrelated with genes of carbohydrate metabolism. A significant positive correlation was found for the expression of AMK1 with genes of light-independent energy metabolism [PMID 18162585]. The AAK6 gene has been cloned and expressed in Escherichia coli, and the recombinant protein was purified and characterized [PMID 23121860]. The enzyme has characteristic adenylate kinase properties, with ATP as the preferred phosphate donor and AMP as the best phosphate acceptor, although the enzyme can phosporylate a few other nucleotides, including dAMP. AAK6 T-DNA insertion mutants had decreased stem growth compared with wild-type plants, suggesting it is an essential growth factor in Arabidopsis [PMID 23121860].
   enzyme: adenylate kinase, encoded by AT2G37250; located in chloroplast; evidence: PMID 15618410. Note: The enzyme catalyzing the reversible transphosphorylation reaction that interconverts ADP to ATP and AMP, i.e. adenylate kinase has been identified and characterized in Arabidopsis thaliana. The enzyme is located in the chloroplast as demonstrated by both cellular fractionation and green fluorescent protein (GFP) localization experiments [PMID 15618410].
[adenosine deoxyribonucleotides de novo biosynthesis I]
20. ADP + a reduced thioredoxin => dADP + an oxidized thioredoxin + H2O (EC 1.17.4.1; ADPREDUCT-RXN)
   enzyme: ribonucleoside-diphosphate reductase, encoded by AT5G40942.1
   enzyme: ADP reductase, encoded by AT3G23580.1
21. ATP + dADP => ADP + dATP (EC 2.7.4.6; DADPKIN-RXN)
   enzyme: dADP kinase, encoded by AT4G09320.1

Genes (44): ASE1, ASE3, ASE2, PUR2, AT1G31220, PUR4, PUR5, AT2G37690, AT2G05140, AT5G40290, AT5G40270, PUR7, AT1G36280, AT4G18440, AT2G35040, AT1G79470, AT1G16350, AT1G63660, AT3G06200, AGK2, GK-1, NDPK2, RNR2B, RNR2A, NDPK1, ATSMC2, AT2G39270, AT3G01820, AMK2, SMC2, ADK1, AT5G35170, TTN7, AAK6, AT5G50370, ADK, SMC3, TTN8, RNR1, TSO2, AT4G23900, AT1G17410, AT4G23895, NDPK3

Identifier: PWY-841
Pathway class: Purine Nucleotide De Novo Biosynthesis
Sub-pathways: guanosine deoxyribonucleotides de novo biosynthesis I; guanosine ribonucleotides de novo biosynthesis; adenosine ribonucleotides de novo biosynthesis; adenosine deoxyribonucleotides de novo biosynthesis I; inosine-5'-phosphate biosynthesis II; 5-aminoimidazole ribonucleotide biosynthesis I
Linked pathways: glycine -> glycine biosynthesis I; L-aspartate -> L-aspartate biosynthesis
